Gossypol
Homo sapiens, Comparative Toxicogenomics Database, MeSH D006072

Gossypol results in decreased expression of protein:
- CDH2, CTNNB1, VIM (PMID 39263880)
- BCL2L1, MCL1 (PMID 18840529)

Gossypol results in decreased expression of mRNA:
- CCL2, FGF2, FGFR3, ID1, MDK (PMID 19825521)

Gossypol results in increased expression of protein:
- BBC3, BCL2L11 (PMID 18840529)
- CDH1 (PMID 39263880)

Gossypol results in decreased phosphorylation of protein:
- PTK2, PXN, SRC (PMID 39263880)

Gossypol results in increased activity of protein:
- CASP3, CASP7 (PMID 19825521)

Gossypol results in increased cleavage of protein:
- CASP3, CASP9 (PMID 18840529)

Gossypol results in decreased activity of protein:
- PLAU (PMID 39263880)

Interactions in context:
- Gossypol analog binds to and affects the activity of BCL2L1 protein (PMID 16020667)
- Gossypol inhibits the reaction [Epirubicin results in increased expression of BIRC5 protein] (PMID 35872041)
- [Gossypol results in decreased phosphorylation of EIF4EBP1 protein] inhibits the reaction [Epirubicin results in increased expression of BIRC5 protein] (PMID 35872041)
- [Zoledronic Acid co-treated with Gossypol] results in increased activity of CASP3 protein (PMID 19825521)
- [Zoledronic Acid co-treated with Gossypol] results in increased activity of CASP7 protein (PMID 19825521)
- Zoledronic Acid promotes the reaction [Gossypol results in decreased expression of CCL2 mRNA] (PMID 19825521)
- [Zoledronic Acid co-treated with Gossypol] results in decreased expression of CXCL1 mRNA (PMID 19825521)
- Gossypol inhibits the reaction [Epirubicin results in increased phosphorylation of EIF4EBP1 protein] (PMID 35872041)
- [Zoledronic Acid co-treated with Gossypol] results in decreased expression of EPHB4 mRNA (PMID 19825521)
- Zoledronic Acid promotes the reaction [Gossypol results in decreased expression of FGF2 mRNA] (PMID 19825521)
- Zoledronic Acid promotes the reaction [Gossypol results in decreased expression of FGFR3 mRNA] (PMID 19825521)
- [Gossypol co-treated with NAD] binds to HSD17B8 protein (PMID 25526675)
- Zoledronic Acid promotes the reaction [Gossypol results in decreased expression of ID1 mRNA] (PMID 19825521)
- [Zoledronic Acid co-treated with Gossypol] results in decreased expression of LAMA5 mRNA (PMID 19825521)
- Gossypol inhibits the reaction [Epirubicin results in increased phosphorylation of MAPK1 protein] (PMID 35872041)
- Gossypol inhibits the reaction [Epirubicin results in increased phosphorylation of MAPK3 protein] (PMID 35872041)
- Zoledronic Acid promotes the reaction [Gossypol results in decreased expression of MDK mRNA] (PMID 19825521)
- Gossypol inhibits the reaction [TGFB1 protein results in increased activity of MMP2 protein] (PMID 39263880)
- Gossypol results in decreased expression of and results in decreased activity of MMP2 protein (PMID 39263880)
- [Gossypol co-treated with Epirubicin] results in increased cleavage of PARP1 protein (PMID 35872041)
- [Zoledronic Acid co-treated with Gossypol] results in decreased expression of PDGFA mRNA (PMID 19825521)
- Gossypol inhibits the reaction [Epirubicin results in increased phosphorylation of RPS6KB1 protein] (PMID 35872041)
- Gossypol inhibits the reaction [Zoledronic Acid results in increased expression of TYMP mRNA] (PMID 19825521)

Effects on cell and tissue processes:
- Gossypol results in increased apoptotic DNA fragmentation, in Epithelial Cells, Cell Line, Tumor (PMID 18840529)
- Carboplatin promotes the reaction [Gossypol results in increased apoptotic process], in Epithelial Cells, Cell Line, Tumor (PMID 18840529)
- Gemcitabine promotes the reaction [Gossypol results in increased apoptotic process], in Epithelial Cells, Cell Line, Tumor (PMID 18840529)
- Gossypol promotes the reaction [FASLG protein results in increased apoptotic process], in U937 Cells (PMID 21750559)
- Gossypol promotes the reaction [TNFSF10 protein results in increased apoptotic process], in U937 Cells (PMID 21750559)
- Gossypol results in increased apoptotic process, in Epithelial Cells, Cell Line, Tumor (PMID 18840529)
- ATG5 protein affects the reaction [Gossypol results in increased autophagy], in Astrocytes, Cell Line, Tumor (PMID 20587533)
- BECN1 protein affects the reaction [Gossypol results in increased autophagy], in Astrocytes, Cell Line, Tumor (PMID 20587533)
- [Gossypol co-treated with Sirolimus] results in increased autophagy, in Astrocytes, Cell Line, Tumor (PMID 20587533)
- [Gossypol co-treated with Temozolomide] results in increased autophagy, in Astrocytes, Cell Line, Tumor (PMID 20587533)
- Gossypol results in increased autophagy, in Astrocytes, Cell Line, Tumor (PMID 20587533)
- Gossypol inhibits the reaction [TGFB1 protein results in increased cell chemotaxis], in Lung, Cell Line, Tumor (PMID 39263880)
- Gossypol inhibits the reaction [TGFB1 protein results in increased cell chemotaxis], in A549 Cells (PMID 39263880)
- Gossypol results in decreased cell chemotaxis, in Lung, Cell Line, Tumor (PMID 39263880)
- Gossypol results in decreased cell chemotaxis, in A549 Cells (PMID 39263880)
- Gossypol results in decreased cell growth, in A549 Cells (PMID 39263880)
- Gossypol inhibits the reaction [TGFB1 protein results in increased cell migration], in Lung, Cell Line, Tumor (PMID 39263880)
- Gossypol inhibits the reaction [TGFB1 protein results in increased cell migration], in A549 Cells (PMID 39263880)
- Gossypol results in decreased cell population proliferation, in Epithelial Cells, Cell Line, Tumor (PMID 18840529)
- Gossypol results in decreased cellular metabolic process, in Lung, Cell Line, Tumor (PMID 39263880)
- Gossypol results in decreased cellular metabolic process, in A549 Cells (PMID 39263880)
- Gossypol inhibits the reaction [TGFB1 protein results in increased filamentous actin], in Lung, Cell Line, Tumor (PMID 39263880)
- Gossypol inhibits the reaction [TGFB1 protein results in increased filamentous actin], in A549 Cells (PMID 39263880)
- BIRC5 inhibits the reaction [Gossypol promotes the reaction [Epirubicin results in increased positive regulation of apoptotic process]], in Liver, Cell Line, Tumor (PMID 35872041)
- Gossypol promotes the reaction [Epirubicin results in increased positive regulation of apoptotic process], in Liver, Cell Line, Tumor (PMID 35872041)
- Gossypol promotes the reaction [FASLG protein affects regulation of mitochondrial membrane potential], in U937 Cells (PMID 21750559)
- Gossypol promotes the reaction [TNFSF10 protein affects regulation of mitochondrial membrane potential], in U937 Cells (PMID 21750559)
- Gossypol results in decreased wound healing, spreading of cells, in Lung, Cell Line, Tumor (PMID 39263880)
- Gossypol results in decreased wound healing, spreading of cells, in A549 Cells (PMID 39263880)
